# SORD
Organism: Homo sapiens

Complexes listed under this subunit:
1. SORD x4 [PDB; PDB:1pl8, PDB:1pl7, PDB:1pl6]